Kinetic measurements of one enzymatic reaction
Bacillus cereus: unspecific monooxygenase (EC 1.14.14.1), CYP102A5 (Q81BF4). Source: Cloning, expression and characterization of a fast self-sufficient P450: CYP102A5 from Bacillus cereus (PMID 17945181).
  forward direction

Reaction: CYP102A5 + N-Palmitoylglycine <-> Enzyme-ligand complex (SABIO-RK)